Pathway figure: Cell Cycle Arrest and Cytotoxic Effects of SAHA and RG7388 Mediated through p21WAF1/CIP1 and p27KIP1 in Cancer Cells
Paper: Cell Cycle Arrest and Cytotoxic Effects of SAHA and RG7388 Mediated through p21WAF1/CIP1 and p27KIP1 in Cancer Cells. Umamaheswari Natarajan, et al. Medicina (Kaunas). 2019 Feb;55(2):30. PMC6409969, F7
Text mining of the figure suggests these Homo sapiens genes: AURKB, CDC25C, CDK1, BAX, MDM2

Caption: Pathways impacted by SAHA in (A) MCF-7 and (B) LNCaP cells, illustrating the pathways activated by SAHA in MCF-7 cells leading to cell death, and the cycle arrest and apoptosis pathway triggered by MDM2 inhibitor (RG7388) and HDACi (SAHA) in LNCaP cells, respectively.
